Reaction: 3-phosphonopyruvate (MNXM1215) + N-acetyl-(2S,6S)-2,6-diaminopimelate (MNXM164994) = N-Acetyl-L-2-amino-6-oxopimelate reduced (MNXM19629) + 2-amino-3-phosphonopropanoic acid (MNXM5455)
Not balanced or not checked.
Compounds:
- 3-phosphonopyruvate (MNXM1215; chebi:71402), C3H3O6P, charge -2, SMILES O=C([O-])C(=O)CP(=O)([O-])O
- N-acetyl-(2S,6S)-2,6-diaminopimelate (MNXM164994; chebi:58767), C9H15N2O5, charge -1, SMILES CC(=O)N[C@@H](CCC[C@H]([NH3+])C(=O)[O-])C(=O)[O-]
- N-Acetyl-L-2-amino-6-oxopimelate reduced (MNXM19629; seedM:cpd16079)
- 2-amino-3-phosphonopropanoic acid (MNXM5455; chebi:28388), C3H8NO5P, charge 0, SMILES NC(CP(=O)(O)O)C(=O)O

The same reaction in each source database:
- ModelSEED: Phosphonoalanine + N-Acetyl-L-2-amino-6-oxopimelate reduced = 3-Phosphonopyruvate + N-acetyl-LL-2,6-diaminopimelate

Names: NALN6

Source identifiers: ModelSEED rxn10866
MetaNetX MNXR136405
